Pathway figure: Model for PKC1 in signal transduction of various stresses
Paper: PKC1 Is Essential for Protection against both Oxidative and Nitrosative Stresses, Cell Integrity, and Normal Manifestation of Virulence Factors in the Pathogenic Fungus Cryptococcus neoformans  . Kimberly J. Gerik, et al. Eukaryot Cell. 2008 Oct;7(10):1685-1698. PMC2568057, F10

Caption: Model for PKC1 in signal transduction of various stresses. Solid arrows represent functions in which signaling via the PKC1 pathway and its components is required. Dotted arrows denote functions in which PKC1 is important but pathway components are dispensable. Dashed arrows indicate that a specific gene and function are linked.
